Enzyme: methanol---corrinoid protein Co-methyltransferase
EC 2.1.1.90
Class: Transferases > Transferring one-carbon groups > Methyltransferases
Systematic name: methanol:5-hydroxybenzimidazolylcobamide Co-methyltransferase
Also called: methanol cobalamin methyltransferase; methanol:5-hydroxybenzimidazolylcobamide methyltransferase; MT 1 (ambiguous); methanol---5-hydroxybenzimidazolylcobamide Co-methyltransferase; mtaB (gene name)

Reaction:
methanol + a [Co(I) methanol-specific corrinoid protein] = a [methyl-Co(III) methanol-specific corrinoid protein] + H2O

Reactions in KEGG:
Methanol + Coenzyme M <=> 2-(Methylthio)ethanesulfonate + H2O (R09098)
Methanol + Co(I) corrinoid protein <=> Methyl-Co(III) corrinoid protein + H2O (R04384)

Substrates:
methanol; [Co(I) methanol-specific corrinoid protein]

Products:
[methyl-Co(III) methanol-specific corrinoid protein]; H2O

Pathways:
Methane metabolism (map00680)
Microbial metabolism in diverse environments (map01120)

Comment:
The enzyme, which catalyses the transfer of methyl groups from methanol to a methanol-specific corrinoid protein (MtaC), is involved in methanogenesis from methanol. Methylation of the corrinoid protein requires the central cobalt to be in the Co(I) state. During methylation the cobalt is oxidized to the Co(III) state. Free cob(I)alamin can substitute for the corrinoid protein in vitro [2]. Inactivated by oxygen and other oxidizing agents, and reactivated by catalytic amounts of ATP and hydrogen.

Orthologs:
methanol---5-hydroxybenzimidazolylcobamide Co-methyltransferase (mtaB, K04480)

History:
EC 2.1.1.90 created 1989, modified 2012

References:
van der Meijden P et al. Purification and properties of methanol:5-hydroxybenzimidazolylcobamide methyltransferase from Methanosarcina barkeri. J Bacteriol 160:629-35 (1984) PMID:6438059
Sauer K and Thauer RK. Methanol:coenzyme M methyltransferase from Methanosarcina barkeri -- substitution of the corrinoid harbouring subunit MtaC by free cob(I)alamin. Eur J Biochem 261:674-81 (1999) PMID:10215883
